Relations of Homo sapiens MAT2A in INOH, through Pathway Commons
Pathway Commons derived these pairs by rule from the database's reactions. Any PMIDs belong to those reactions, and may not test the pair. Where INOH names a whole class, such as kinases, every member is listed, tested or not.

MAT2A is in a complex with MAT2B [PMID 14681455, 25075345].